Pathway: polypeptide chain elongation
Organism: Mycoplasma mycoides subsp. mycoides SC (strain CCUG 32753 / NCTC 10114 / PG1)

Class: Protein biosynthesis

Member: Elongation factor P, gene efp (MSC_0451), UniProt Q6MTF7
  Location: Cytoplasm
  Function: Involved in peptide bond synthesis. Stimulates efficient translation and peptide-bond synthesis on native or reconstituted 70S ribosomes in vitro. Probably functions indirectly by altering the affinity of the ribosome for aminoacyl-tRNA, thus increasing their reactivity as acceptors for peptidyl transferase.
  Evidence for the pathway: by sequence model
